Pathway figure: Non-viable and viable NET formation
Paper: Neutrophil Extracellular Traps in Viral Infections: Regulation, Immune Consequences, and Pathogenic Outcomes. Clinton Njinju Asaba, et al. Cells. 2026 Apr;15(7). PMC13072325, F1
Candidate Homo sapiens genes, from OCR of the figure and alias matching: SYK, GSDMD, MPO

Caption: Mechanisms of non-viable and viable NET formation. (A) Non-viable NET Formation: Canonical, ROS-dependent NETosis (solid black arrows) is initiated by PRR (TLRs, CTLRs) engagement, leading to Ca2+ mobilization and activation of SYK and other downstream kinases (PKC-RAF-MEK-ERK) involved in NADPH oxidase activation/assembly. The phosphorylation of the p47 cytosolic subunit of NADPH oxidase by PKC or ERK promotes its activation and assembly, leading to ROS generation. ROS and/or Ca2+ activate PAD4, which mediates chromatin decondensation through histone citrullination (Cit-H3). ROS drives the granular release of NE and MPO, with NE further contributing to chromatin relaxation through histone proteolysis. The coordinated processes result in nuclear envelope breakdown and the lytic release of decondensed chromatin decorated with granule protein, forming the molecular structure of NET. In parallel, a non-canonical, ROS-independent pathway (red broken arrows) can be triggered by LPS from secondary bacterial infection, activating caspase-11 (in mice) or caspase-4 (in humans). Caspase-mediated cleavage of gasdermin D promotes membrane pore formation, Ca2+ influx, and ionic imbalance, thereby facilitating PAD4 activation, granule destabilization, and chromatin decondensation. Beyond caspase activity in the noncanonical pathway, NE has also been shown to cleave gasdermin D. Both canonical and non-canonical pathways ultimately converge on lytic NET release followed by NETosis. (B) Viable NET Formation: In contrast to non-viable NET formation, vital (non-lytic) NET formation preserves plasma membrane integrity and neutrophil viability. Vital NETosis (solid black arrows) is triggered by receptor engagement and Ca2+ influx, leading to PAD4-dependent chromatin decondensation without nuclear envelope breakdown. Nuclear DNA and granular proteins are packaged into vesicles and released extracellularly as NETs. A second vital pathway involves mitochondrial NET formation (red broken arrows), in which Ca2+ influx and further ionic signaling induce mitochondrial stress, generation of mitochondrial ROS (mtROS), and mitochondrial membrane permeabilization. This results in the release of oxidized mitochondrial DNA (mtDNA), which binds granule proteins with affinity. mtDNA and granule proteins are packaged together and exported via vesicular mechanisms. This pathway proceeds independently of NADPH oxidase activity, histone citrullination, and nuclear disruption, yielding NETs composed predominantly of mtDNA. Created in Biorender. Gwanyama, B. (2026) https://BioRender.com/52h3aqu
